LCAL1 (Homo sapiens): relations recorded in Comparative Toxicogenomics Database

LCAL1 is affected by methotrexate [PMID 24449571]; rotenone [PMID 29955902].